# Metandienone (INN)
KEGG drug D00389
Also called: Methandrostenolone; Dianabol (TN)

## Properties
Formula: C20H28O2
Exact mass: 300.2089
Mol weight: 300.43

## Efficacy
Anabolic, Androgen receptor agonist

## Targets
NR3C4 (AR)

## Class
Hormonal agent
DG01590  Androgen receptor agonist
DG01605  Anabolic steroid

## Classification
Anatomical Therapeutic Chemical (ATC) classification > A ALIMENTARY TRACT AND METABOLISM > A14 ANABOLIC AGENTS FOR SYSTEMIC USE > A14A ANABOLIC STEROIDS > A14AA Androstan derivatives > A14AA03 Metandienone
Anatomical Therapeutic Chemical (ATC) classification > D DERMATOLOGICALS > D11 OTHER DERMATOLOGICAL PREPARATIONS > D11A OTHER DERMATOLOGICAL PREPARATIONS > D11AE Androgens for topical use > D11AE01 Metandienone
Drug groups > Hormonal agent > DG01590  Androgen receptor agonist > DG01605  Anabolic steroid
Target-based classification of drugs > Nuclear receptors > Estrogen like receptors > 3-Ketosteroid receptor > NR3C4 (AR)

## Comment
Androstan derivative
ATC code: A14AA03 D11AE01

## Cross-references
CAS: 72-63-9
PubChem: 7847455
ChEBI: 6810
LigandBox: D00389
J-GLOBAL: J5.252C
